sulfolactate degradation II

Source: MetaCyc pathway diagram

Processes:
1. 3-sulfolactate + A => A(H2) + 3-sulfopyruvate
   catalysed by: SlcD
2. H+ + 3-sulfopyruvate => CO2 + sulfoacetaldehyde
   catalysed by: MA_3298; ComDE (ComD, ComE); sulfopyruvate decarboxylase (ComE, ComD)
3. sulfoacetaldehyde + phosphate => sulfite + acetyl phosphate + H+
   catalysed by: Xsc; sulfoacetaldehyde acetyltransferase
4. coenzyme A + acetyl phosphate <=> phosphate + acetyl-CoA
   catalysed by: phosphotransacetylase; Pta (needs or is activated by ammonium chloride, Mg2+) (inhibited by ammonium sulfate); EutD (needs or is activated by pyruvate); phosphate acetyltransferase; Pta; PduL; Pta (needs or is activated by K+, ammonium) (inhibited by Na+); Pta [plasma membrane] (needs or is activated by K+ [plasma membrane]) (inhibited by Na+ [plasma membrane], arsenate [plasma membrane], phosphate [plasma membrane], sulfate [plasma membrane]); Cre09.g396650.t1.1 [chloroplast]; Pta (needs or is activated by phosphoenolpyruvate, pyruvate) (inhibited by pyruvate, phosphoenolpyruvate, NADH, NADPH, ATP, ADP)

Identifier: PWY-6637
